MNXR132410: thermolysin

Reaction: Val-Ala (MNXM1371133) + Benzyloxycarbonyl-Phe (MNXM162525) = Benzyloxycarbonyl-Phe-Val-Ala (MNXM167236) + H2O (WATER)
Not balanced or not checked.
Compounds:
- Val-Ala (MNXM1371133; sabiorkM:29549), C8H16N2O3, charge 0, SMILES CC(N=C(O)C(N)C(C)C)C(=O)O
- Benzyloxycarbonyl-Phe (MNXM162525; sabiorkM:29323)
- Benzyloxycarbonyl-Phe-Val-Ala (MNXM167236; sabiorkM:29550)
- H2O (WATER; mnx:WATER), H2O, charge 0, SMILES [H]O[H]
EC numbers: 3.4.24.27 (thermolysin)

The same reaction in each source database:
- SABIO-RK 13868: H2O + Benzyloxycarbonyl-Phe-Val-Ala = Benzyloxycarbonyl-Phe + Val-Ala
